Organism: Pasteurellales
Source: RegPrecise 3
Regulator type: Transcription factor
Regulation mode: repressor
Genomes: Haemophilus influenzae Rd KW20 (5 genes); Mannheimia succiniciproducens MBEL55E (7 genes); Haemophilus somnus 2336 (7 genes); Haemophilus ducreyi 35000HP (4 genes); Pasteurella multocida subsp. multocida str. Pm70 (8 genes); Actinobacillus succinogenes 130Z (6 genes); Actinobacillus pleuropneumoniae serovar 7 str. AP76 (6 genes); Haemophilus parasuis SH0165 (8 genes); Aggregatibacter aphrophilus NJ8700 (6 genes)
Most common sites: AGACGTTT-(0)-AGCCGTCT, AGCAATCT-(0)-AGACGTCT, AGCCGTTT-(0)-AGACGTCT, AGCCGTCT-(0)-ATACGTCA, AGCCGTTT-(0)-AGACGGCT, AGCAATCT-(0)-AGACATCT

Regulated gene orthologs, most conserved first:
- metN (Methionine ABC transporter ATP-binding protein): 9 of 9 genomes (HI0621, MS0434, HSM_0571, HD1098, PM1728, Asuc_0032, APP7_0972, HAPS_0448, NT05HA_2130)
- metX (Homoserine O-acetyltransferase (EC 2.3.1.31)): 8 of 9 genomes (HI1263, MS0924, HSM_1561, PM0866, Asuc_1733, APP7_0516, HAPS_0134, NT05HA_0899)
- metI (Methionine ABC transporter permease protein): 8 of 9 genomes (MS0433, HSM_0570, HD1099, PM1729 (deprecated), Asuc_0033, APP7_0971, HAPS_0447, NT05HA_2129)
- metQ (Methionine ABC transporter substrate-binding protein): 8 of 9 genomes (MS0432, HSM_0569, HD1100, PM1730, Asuc_0034, APP7_0970, HAPS_0446, NT05HA_2128)
- metJ (S-adenosylmethionine-responsive transcriptional repressor MetJ): 7 of 9 genomes (HI0294, MS1966, HSM_0768, PM1290, Asuc_0407, APP7_2006, NT05HA_1785)
- metK (S-adenosylmethionine synthetase (EC 2.5.1.6)): 6 of 9 genomes (HI1172, MS0669, HSM_0387, HD0569, Asuc_0835, HAPS_0500)
- metE (5-methyltetrahydropteroyltriglutamate-- homocysteine S-methyltransferase): 5 of 9 genomes (HI1702, HSM_1293, PM0420, HAPS_1354, NT05HA_0341)
- metB (Cystathionine gamma-synthase (EC 2.5.1.48)): 2 of 9 genomes (MS1627, PM0995)
- metF (5,10-methylenetetrahydrofolate reductase (EC 1.5.1.20)): 2 of 9 genomes (PM0235, HAPS_2275)

Regulog: MetJ - Pasteurellales
Biological process: Methionine metabolism; Methionine biosynthesis
Effector: S-adenosylmethionine
Regulator family: MetJ
